PPP3R1
Organism: Homo sapiens
Modification: dephosphorylation
Protein name: Calcineurin subunit B type 1

Substrates and sites (the sources may list a subunit or partner of the modifying enzyme):
BAD: Ser75 [SIGNOR; PMID 10195903]; Ser99 [DEPOD, SIGNOR; PMID 10195903]
CACNA1H: Ser2137 [SIGNOR; PMID 38001892]
DNM1L: Ser637 [SIGNOR; PMID 18838687]
DNM2: Ser764 [SIGNOR; PMID 20496096]
FLNA: Ser2152 [DEPOD, SIGNOR; PMID 16442073]
NFATC2: Ser168 [SIGNOR; PMID 11030334]; Ser171 [SIGNOR; PMID 11030334]; Ser172 [SIGNOR; PMID 11030334]; Ser174 [SIGNOR; PMID 11030334]; Ser175 [SIGNOR; PMID 11030334]; Ser177 [SIGNOR; PMID 11030334]; Ser180 [SIGNOR; PMID 11030334]; Ser213 [SIGNOR; PMID 11030334]; Ser217 [SIGNOR; PMID 11030334]; Ser221 [SIGNOR; PMID 11030334]; Ser268 [SIGNOR; PMID 11030334]; Ser274 [SIGNOR; PMID 11030334]; Ser276 [SIGNOR; PMID 11030334]; Ser280 [SIGNOR; PMID 11030334]; Ser326 [SIGNOR; PMID 11030334]
PPP1R1A: Ser67 [SIGNOR; PMID 11278334]